PDPK1 (Homo sapiens): relations recorded in HumanCyc
These relations were computed from reaction records, so a cited paper may support only one of the underlying steps.

PDPK1 catalyses a step that follows the step catalysed by OGA [PMID 11788610].